p53 signaling pathway - Homo sapiens (human)
KEGG pathway hsa04115
Organism: Homo sapiens (human) (Eukaryotes > Animals > Mammals > Primates)
Class: Cellular Processes > Cell growth and death

p53 activation is induced by a number of stress signals, including DNA damage, oxidative stress and activated oncogenes. The p53 protein is employed as a transcriptional activator of p53-regulated genes. This results in three major outputs; cell cycle arrest, cellular senescence or apoptosis. Other p53-regulated gene functions communicate with adjacent cells, repair the damaged DNA or set up positive and negative feedback loops that enhance or attenuate the functions of the p53 protein and integrate these stress responses with other signal transduction pathways.

Interactions and regulation:
  ATM activates CHEK2 and TP53 by phosphorylation.
  CHEK2 activates TP53 by phosphorylation.
  TP53 activates MDM2.
  TP53 induces expression of CDKN1A, SFN, RPRM, GADD45G/GADD45A/GADD45B, GTSE1, FAS, PIDD1, TNFRSF10B/TNFRSF10A, BAX, PMAIP1, EI24/TP53I3, SHISA5, PERP, ZMAT3, SIAH1, IGFBP3, SERPINE1, ADGRB1, CD82, THBS1, SERPINB5, DDB2, RRM2B/RRM2, SESN3/SESN1/SESN2, PTEN, TSC2, STEAP3, MDM2, COP1, RCHY1, CCNG1/CCNG2, PPM1D, TP73, SIVA1, AIFM2 and ZNF385A.
  SFN inhibits the complex of CDK1 + CCNB1/CCNB2.
  CDKN1A inhibits the complex of CDK4/CDK6 + CCND1/CCND2/CCND3 and the complex of CDK2 + CCNE1/CCNE2.
  GADD45G/GADD45A/GADD45B inhibits the complex of CDK1 + CCNB1/CCNB2.
  TNFRSF10B/TNFRSF10A acts indirectly on CASP8.
  CASP8 activates CASP3.
  SIVA1 inhibits BCL2L1 and BCL2.
  BCL2 inhibits BAX.
  BCL2L1 inhibits BAX.
  SIAH1 acts indirectly on CYCS.
  CYCS activates CASP9.
  CASP9 activates CASP3.
  IGFBP3 inhibits IGF1.
  ATR activates CHEK1 and TP53 by phosphorylation.
  CHEK1 activates TP53 by phosphorylation.
  CDKN2A inhibits MDM2.
  BBC3 induces expression of TP53 and TP53AIP1.
  TP53AIP1 acts indirectly on CYCS.
  BID acts indirectly on CYCS.
  APAF1 activates CASP9.
  MDM4 activates MDM2.
  MDM4 inhibits TP53.
  PPP1R13L inhibits TP53.

Genes:
  CDK2 (1017): cyclin dependent kinase 2 [K02206; EC 2.7.11.22]
  CDK4 (1019): cyclin dependent kinase 4 [K02089; EC 2.7.11.22]
  CDK6 (1021): cyclin dependent kinase 6 [K02091; EC 2.7.11.22]
  CDKN1A (1026): cyclin dependent kinase inhibitor 1A [K06625]
  CDKN2A (1029): cyclin dependent kinase inhibitor 2A [K06621]
  SIVA1 (10572): SIVA1 apoptosis inducing factor [K22744]
  PPP1R13L (10848): protein phosphatase 1 regulatory subunit 13 like [K27356]
  GADD45G (10912): growth arrest and DNA damage inducible gamma [K04402]
  CHEK1 (1111): checkpoint kinase 1 [K02216; EC 2.7.11.1]
  CHEK2 (11200): checkpoint kinase 2 [K06641; EC 2.7.11.1]
  SESN3 (143686): sestrin 3 [K10141]
  DDB2 (1643): damage specific DNA binding protein 2 [K10140]
  GADD45A (1647): growth arrest and DNA damage inducible alpha [K04402]
  RCHY1 (25898): ring finger and CHY zinc finger domain containing 1 [K10144; EC 2.3.2.27]
  ZNF385A (25946): zinc finger protein 385A [K26543]
  BBC3 (27113): BCL2 binding component 3 [K10132]
  SESN1 (27244): sestrin 1 [K10141]
  SFN (2810): stratifin [K06644]
  APAF1 (317): apoptotic peptidase activating factor 1 [K02084]
  IGF1 (3479): insulin like growth factor 1 [K05459]
  IGFBP3 (3486): insulin like growth factor binding protein 3 [K10138]
  FAS (355): Fas cell surface death receptor [K04390]
  CD82 (3732): CD82 molecule [K06509]
  MDM2 (4193): MDM2 proto-oncogene [K06643; EC 2.3.2.27]
  MDM4 (4194): MDM4 regulator of p53 [K10127]
  GADD45B (4616): growth arrest and DNA damage inducible beta [K04402]
  ATM (472): ATM serine/threonine kinase [K04728; EC 2.7.11.1]
  RRM2B (50484): ribonucleotide reductase regulatory TP53 inducible subunit M2B [K10808; EC 1.17.4.1]
  SERPINE1 (5054): serpin family E member 1 [K03982]
  SHISA5 (51246): shisa family member 5 [K10135]
  GTSE1 (51512): G2 and S-phase expressed 1 [K10129]
  SERPINB5 (5268): serpin family B member 5 [K10139]
  PMAIP1 (5366): phorbol-12-myristate-13-acetate-induced protein 1 [K10131]
  CYCS (54205): cytochrome c, somatic [K08738]
  ATR (545): ATR checkpoint kinase [K06640; EC 2.7.11.1]
  STEAP3 (55240): STEAP3 metalloreductase [K10142; EC 1.16.1.-]
  PIDD1 (55367): p53-induced death domain protein 1 [K10130]
  RPRM (56475): reprimo, TP53 dependent G2 arrest mediator homolog [K10128]
  PTEN (5728): phosphatase and tensin homolog [K01110; EC 3.1.3.16, 3.1.3.48, 3.1.3.67]
  ADGRB1 (575): adhesion G protein-coupled receptor B1 [K04596]
  BAX (581): BCL2 associated X, apoptosis regulator [K02159]
  CCND1 (595): cyclin D1 [K04503]
  BCL2 (596): BCL2 apoptosis regulator [K02161]
  BCL2L1 (598): BCL2 like 1 [K04570]
  RRM2 (6241): ribonucleotide reductase regulatory subunit M2 [K10808; EC 1.17.4.1]
  BID (637): BH3 interacting domain death agonist [K04726]
  TP53AIP1 (63970): tumor protein p53 regulated apoptosis inducing protein 1 [K13773]
  PERP (64065): p53 apoptosis effector related to PMP22 [K10136]
  COP1 (64326): COP1 E3 ubiquitin ligase [K10143; EC 2.3.2.27]
  ZMAT3 (64393): zinc finger matrin-type 3 [K10137]
  SIAH1 (6477): siah E3 ubiquitin protein ligase 1 [K04506; EC 2.3.2.27]
  THBS1 (7057): thrombospondin 1 [K16857]
  TP53 (7157): tumor protein p53 [K04451]
  TP73 (7161): tumor protein p73 [K10148]
  TSC2 (7249): TSC complex subunit 2 [K07207]
  CASP3 (836): caspase 3 [K02187; EC 3.4.22.56]
  SESN2 (83667): sestrin 2 [K10141, K20394]
  CASP8 (841): caspase 8 [K04398; EC 3.4.22.61]
  CASP9 (842): caspase 9 [K04399; EC 3.4.22.62]
  AIFM2 (84883): AIF family member 2 [K22745]
  PPM1D (8493): protein phosphatase, Mg2+/Mn2+ dependent 1D [K10147; EC 3.1.3.16]
  TNFRSF10B (8795): TNF receptor superfamily member 10b [K04722]
  TNFRSF10A (8797): TNF receptor superfamily member 10a [K04722]
  CCNB1 (891): cyclin B1 [K05868]
  CCND2 (894): cyclin D2 [K10151]
  CCND3 (896): cyclin D3 [K10152]
  CCNE1 (898): cyclin E1 [K06626]
  CCNG1 (900): cyclin G1 [K10145]
  CCNG2 (901): cyclin G2 [K10146]
  CCNB2 (9133): cyclin B2 [K05868, K21770]
  CCNE2 (9134): cyclin E2 [K06626]
  GORAB (92344): golgin, RAB6 interacting [K19748]
  EI24 (9538): EI24 autophagy associated transmembrane protein [K10134]
  TP53I3 (9540): tumor protein p53 inducible protein 3 [K10133; EC 1.6.5.5]
  CDK1 (983): cyclin dependent kinase 1 [K02087; EC 2.7.11.22, 2.7.11.23]

Drugs:
  Hydroxyurea (USP); Cenersen sodium (USAN); Dinaciclib (USAN/INN); Drozitumab (USAN/INN); Berzosertib (USAN/INN); Prexasertib (USAN/INN); Idasanutlin (USAN/INN); Lerociclib (USAN); Ceralasertib (JAN/USAN/INN); Camonsertib (USAN); Navtemadlin (USAN/INN); Sulanemadlin (USAN/INN); Siremadlin (USAN/INN); Siremadlin succinate (USAN); Ozekibart (USAN); Milademetan (USAN/INN); Milademetan tosylate (USAN); Atirmociclib (USAN); Brigimadlin (JAN/USAN/INN); Tuvusertib (USAN/INN); Lartesertib (USAN/INN)

Related pathways:
  Cell cycle; Apoptosis; Cellular senescence

References:
  Levine AJ et al. The P53 pathway: what questions remain to be explored? Cell Death Differ 13:1027-36 (2006) doi:10.1038/sj.cdd.4401910
  Harris SL and Levine AJ. The p53 pathway: positive and negative feedback loops. Oncogene 24:2899-908 (2005) doi:10.1038/sj.onc.1208615
  Balint E E and Vousden KH. Activation and activities of the p53 tumour suppressor protein. Br J Cancer 85:1813-23 (2001) doi:10.1054/bjoc.2001.2128
  Taylor WR and Stark GR. Regulation of the G2/M transition by p53. Oncogene 20:1803-15 (2001) doi:10.1038/sj.onc.1204252
  Hofseth LJ et al. p53: 25 years after its discovery. Trends Pharmacol Sci 25:177-81 (2004) doi:10.1016/j.tips.2004.02.009
  Pietenpol JA and Stewart ZA. Cell cycle checkpoint signaling: cell cycle arrest versus apoptosis. Toxicology 181-182:475-81 (2002) doi:10.1016/S0300-483X(02)00460-2
  Tokino T and Nakamura Y. The role of p53-target genes in human cancer. Crit Rev Oncol Hematol 33:1-6 (2000) doi:10.1016/S1040-8428(99)00051-7
  Hermeking H and Benzinger A. 14-3-3 proteins in cell cycle regulation. Semin Cancer Biol 16:183-92 (2006) doi:10.1016/j.semcancer.2006.03.002
  Sherr CJ. Divorcing ARF and p53: an unsettled case. Nat Rev Cancer 6:663-73 (2006) doi:10.1038/nrc1954
  Feng Z et al. The regulation of AMPK beta1, TSC2, and PTEN expression by p53: stress, cell and tissue specificity, and the role of these gene products in modulating the IGF-1-AKT-mTOR pathways. Cancer Res 67:3043-53 (2007) doi:10.1158/0008-5472.CAN-06-4149
  Resnick-Silverman L and Manfredi JJ. Two Faces of SIVA. Cancer Discov 5:581-3 (2015) doi:10.1158/2159-8290.CD-15-0484
  Resch U et al. Siva1 is a XIAP-interacting protein that balances NFkappaB and JNK signalling to promote apoptosis. J Cell Sci 122:2651-61 (2009) doi:10.1242/jcs.049940
  Barkinge JL et al. The p53-induced Siva-1 plays a significant role in cisplatin-mediated apoptosis. J Carcinog 8:2 (2009) doi:10.4103/1477-3163.45389
  Ohiro Y et al. A novel p53-inducible apoptogenic gene, PRG3, encodes a homologue of the apoptosis-inducing factor (AIF). FEBS Lett 524:163-71 (2002) doi:10.1016/S0014-5793(02)03049-1
  Hu Y et al. Caspase cleavage of iASPP potentiates its ability to inhibit p53 and NF-kappaB. Oncotarget 6:42478-90 (2015) doi:10.18632/oncotarget.6478
